A human gene variant entry

## Variations
- mutations; OmimVar: 300105

## Networks
- Glycine, serine and arginine metabolism (nt06033)

## Diseases
- Snyder-Robinson syndrome (H00597)

This variant is SMS deficiency.
KEGG variant 6611v1, Homo sapiens
Type: Loss of function
Gene: SMS  spermine synthase isoform 1

## References
- Becerra-Solano LE et al. A missense mutation, p.V132G, in the X-linked spermine synthase gene (SMS) causes Snyder-Robinson syndrome. Am J Med Genet A 149A:328-35 (2009) PMID:19206178
